iNF517: Amino Acid Metabolism
Organism: Lactococcus lactis subsp. cremoris MG1363
51 reactions and 41 genes.

- 2-Oxoglutarate [extracellular space] + H+ [extracellular space] ⇌ 2-Oxoglutarate [cytosol] + H+ [cytosol]. 2 oxoglutarate reversible transport via symport, no gene assigned. Rhea 29011, 29013; MetaNetX MNXR95661.
- 2-Oxoglutarate + N6 Acetyl LL 2 6 diaminoheptanedioate + H+ ⇌ N Acetyl L 2 amino 6 oxopimelate + L-Glutamate in the cytosol. Acetyldiaminopimelate transaminase, no gene assigned.
- 4-Hydroxy-L-glutamate + 2-Oxoglutarate ⇌ D 4 Hydroxy 2 oxoglutarate + L-Glutamate in the cytosol. Aspartate transaminase, encoded by LLMG_RS10105.
- ATP + L-Glutamate → ADP + L-Glutamate 5-phosphate in the cytosol. Glutamate 5-kinase (EC 2.7.2.11), encoded by LLMG_RS04525. Rhea 14878, 14880; KEGG R00239; MetaNetX MNXR100277.
- 2-Oxoglutarate + L-Leucine ⇌ 4-Methyl-2-oxopentanoate + L-Glutamate in the cytosol. Leucine transaminase (EC 2.6.1.42, 2.6.1.6, 2.6.1.67), encoded by LLMG_RS05980. Rhea 18323, 18324; KEGG R01090; MetaNetX MNXR96229.
- 4-Methyl-2-oxopentanoate + H+ + NADH ⇌ L 2 hydroxyisocaproate + NAD+ in the cytosol. L 2 hydroxyisocaproate dehydrogenase, encoded by LLMG_RS05745.
- 4-Methyl-2-oxopentanoate + CoA + NAD+ → CO2 + Isovaleryl-CoA + NADH in the cytosol. 2-oxoisovalerate dehydrogenase (acylating; 4-methyl-2-oxopentaoate) (EC 1.2.1.25), encoded by (LLMG_RS00400 and LLMG_RS00405) and LLMG_RS00395 and LLMG_RS00390. Rhea 25179, 25180; KEGG R01651; MetaNetX MNXR102172. Closed in the default model.
- Isovaleryl-CoA + Phosphate → CoA + Isovaleryl phosphate in the cytosol. Isovaleryl coa phosphotransacetylation, encoded by eutD [LLMG_RS03945].
- ADP + Isovaleryl phosphate → 3 methylbutanoic acid + ATP in the cytosol. Isovaleryl p acyl kinase, encoded by LLMG_RS11480 or LLMG_RS11485.
- 2-Oxoglutarate + L-Tyrosine ⇌ 3-(4-Hydroxyphenyl)pyruvate + L-Glutamate in the cytosol. Tyrosine transaminase (EC 2.6.1.57, 2.6.1.5, 2.6.1.9, 2.6.1.1), encoded by LLMG_RS06585. Rhea 15094, 15096; KEGG R00734; MetaNetX MNXR105000.
- 2-Oxoglutarate + L-Tyrosine ⇌ 3-(4-Hydroxyphenyl)pyruvate + L-Glutamate in the cytosol. Tyrosine transaminase (EC 2.6.1.57, 2.6.1.5, 2.6.1.9, 2.6.1.1), encoded by LLMG_RS00370 or LLMG_RS10105. Rhea 15094, 15096; KEGG R00734; MetaNetX MNXR105000.
- 2-Oxoglutarate + L-Cysteine + H+ ⇌ L-Glutamate + Mercaptopyruvate in the cytosol. Aspartate transaminase, encoded by LLMG_RS10105.
- 2-Oxoglutarate + L-Phenylalanine ⇌ L-Glutamate + Phenylpyruvate in the cytosol. Phenylalanine transaminase (EC 2.6.1.57, 2.6.1.5, 2.6.1.9, 2.6.1.1), encoded by LLMG_RS00370 or LLMG_RS10105. Rhea 25153, 25155; KEGG R00694; MetaNetX MNXR126234.
- O2 + Phenylpyruvate → Benzaldehyde + H+ + Oxalate in the cytosol. Phenylpyruvate oxidation chemical, no gene assigned.
- H+ + Phenylpyruvate → CO2 + Phenylacetaldehyde in the cytosol. Phenylpyruvate decarboxylase (EC 4.1.1.-, 4.1.1.43), encoded by LLMG_RS11035. Rhea 14185, 14188; KEGG R01377; MetaNetX MNXR125761.
- (S)-3-Methyl-2-oxopentanoate + H+ → 2 methylbutyraldehyde + CO2 in the cytosol. 3 Methyl 2 oxopentanoate decarboxylase (EC 4.1.1.72), no gene assigned. Rhea 21109, 21111; KEGG R03894; MetaNetX MNXR94925.
- 2 methylbutyraldehyde + H2O + NAD+ ⇌ 2 methyl butanoic acid + 2 H+ + NADH in the cytosol. 2 methylbutanal dehydrogenase acid forming, no gene assigned.
- 2 methyl butanoic acid [cytosol] + H+ [cytosol] ⇌ 2 methyl butanoic acid [extracellular space] + H+ [extracellular space]. 2 methylbutanoic acid transport H symport, no gene assigned.
- 2 methylbutyraldehyde [cytosol] ⇌ 2 methylbutyraldehyde [extracellular space]. 2 Methylbutanal transport  extracellular, no gene assigned. MetaNetX MNXR94809.
- L-Aspartate + ATP + TRNA(Asp) → AMP + L-Aspartyl-tRNA(Asp) + H+ + Diphosphate in the cytosol. Aspartyl tRNA synthetase, encoded by aspS [LLMG_RS11115].
- L-Alanine [extracellular space] + H+ [extracellular space] ⇌ L-Alanine [cytosol] + H+ [cytosol]. L alanine reversible transport via proton symport, encoded by LLMG_RS01925 or LLMG_RS01930. Rhea 29446, 29444; MetaNetX MNXR95704.
- Chorismate → Prephenate in the cytosol. Chorismate mutase (EC 5.4.99.5), encoded by LLMG_RS12465. Rhea 13897, 13899; KEGG R01715; MetaNetX MNXR96708.
- Chorismate + L-Glutamine → Anthranilate + L-Glutamate + H+ + Pyruvate in the cytosol. Anthranilate synthase (EC 4.1.3.27), encoded by LLMG_RS05235 and LLMG_RS05240. Rhea 21734, 21733; KEGG R00986; MetaNetX MNXR95843.
- Anthranilate + 5-Phospho-alpha-D-ribose 1-diphosphate → Diphosphate + N-(5-Phospho-D-ribosyl)anthranilate in the cytosol. Anthranilate phosphoribosyltransferase (EC 2.4.2.18), encoded by LLMG_RS05245. Rhea 11771, 11770; KEGG R01073; MetaNetX MNXR95842.
- N-(5-Phospho-D-ribosyl)anthranilate ⇌ 1-(2-Carboxyphenylamino)-1-deoxy-D-ribulose 5-phosphate in the cytosol. Phosphoribosylanthranilate isomerase (irreversible) (EC 5.3.1.24), encoded by LLMG_RS05270. Rhea 21543, 21542; KEGG R03509; MetaNetX MNXR103156.
- 1-(2-Carboxyphenylamino)-1-deoxy-D-ribulose 5-phosphate + H+ → C'-(3-Indolyl)-glycerol 3-phosphate + CO2 + H2O in the cytosol. Indole-3-glycerol-phosphate synthase (EC 4.1.1.48), encoded by LLMG_RS05265. Rhea 23476, 23479; KEGG R03508; MetaNetX MNXR100814.
- C'-(3-Indolyl)-glycerol 3-phosphate + L-Serine → Glyceraldehyde 3-phosphate + H2O + L-Tryptophan in the cytosol. Tryptophan synthase (indoleglycerol phosphate) (EC 4.2.1.20), encoded by LLMG_RS05280 and LLMG_RS05285. Rhea 10535, 10533; KEGG R02722; MetaNetX MNXR104343.
- ATP + TRNA(Trp) + L-Tryptophan → AMP + H+ + Diphosphate + L-Tryptophanyl-tRNA(Trp) in the cytosol. Tryptophanyl tRNA synthetase, encoded by LLMG_RS00430.
- 2-Dehydro-3-deoxy-D-arabino-heptonate 7-phosphate → 3-Dehydroquinate + Phosphate in the cytosol. 3-dehydroquinate synthase (EC 4.2.3.4), encoded by LLMG_RS09700. Rhea 21968, 21970; KEGG R03083; MetaNetX MNXR97447.
- D-erythro-1-(Imidazol-4-yl)glycerol 3-phosphate + H+ → H2O + 3-(Imidazol-4-yl)-2-oxopropyl phosphate in the cytosol. Imidazoleglycerol phosphate dehydratase (EC 4.2.1.19), encoded by LLMG_RS06560. Rhea 11041, 11043; KEGG R03457; MetaNetX MNXR100813.
- ATP + L-Leucine + TRNA(Leu) → AMP + H+ + L-Leucyl-tRNA(Leu) + Diphosphate in the cytosol. Leucyl tRNA synthetase, encoded by LLMG_RS08750.
- O Acetyl L homoserine + Hydrogen sulfide ⇌ Acetate + H+ + L-Homocysteine in the cytosol. O acetylhomoserine  thiol  lyase (EC 2.5.1.49), encoded by LLMG_RS00495. Rhea 27824, 27823; KEGG R01287; MetaNetX MNXR95631.
- ATP + H2O + L-Methionine → S-Adenosyl-L-methionine + Phosphate + Diphosphate in the cytosol. Methionine adenosyltransferase (EC 2.5.1.6), encoded by LLMG_RS10795. Rhea 21082, 21081; KEGG R00177; MetaNetX MNXR101407.
- H2O + S-Ribosyl-L-homocysteine → L-Homocysteine + D-Ribose in the cytosol. 5 deoxyribos 5 ylhomocysteinase (EC 4.4.1.21), no gene assigned. MetaNetX MNXR104027.
- L-Serine → Ammonium + Pyruvate in the cytosol. L-serine deaminase (EC 4.3.1.15, 4.3.1.19, 4.3.1.17), encoded by LLMG_RS08705 and LLMG_RS08710. Rhea 19170, 19169; KEGG R00220, R00223; MetaNetX MNXR104339.
- ATP + Shikimate → ADP + H+ + Shikimate 5-phosphate in the cytosol. Shikimate kinase (EC 2.7.1.71), encoded by LLMG_RS09635. Rhea 13121, 13122; KEGG R02412; MetaNetX MNXR104379.
- 3-Methyl-2-oxobutanoate + H+ + NADH ⇌ 2 hydroxy 3 methyl butanoate + NAD+ in the cytosol. 2 hydroxy 3 methylbutanoate dehydrogenase, encoded by LLMG_RS05745.
- (S)-3-Methyl-2-oxopentanoate + H+ + NADH ⇌ 2 hydroxy 3 methyl pentanoate + NAD+ in the cytosol. 2 hydroxy 3 methylpentanoate dehydrogenase, encoded by LLMG_RS05745.
- 3-Methyl-2-oxobutanoate + CoA + NAD+ → CO2 + Isobutyryl-CoA + NADH in the cytosol. 2-oxoisovalerate dehydrogenase (acylating; 3-methyl-2-oxobutanoate) (EC 1.2.1.25), encoded by (LLMG_RS00400 and LLMG_RS00405) and LLMG_RS00395 and LLMG_RS00390. Rhea 13997, 13999; KEGG R01210; MetaNetX MNXR102173. Closed in the default model.
- Isobutyryl-CoA + Phosphate → CoA + Isobutyryl phosphate in the cytosol. Isobutyryl phosphotransacetylase, encoded by eutD [LLMG_RS03945].
- ADP + Isobutyryl phosphate → 2 methylpropanoic acid + ATP in the cytosol. Isobutyryl p acyl kinase, encoded by LLMG_RS11480 or LLMG_RS11485.
- 2 methylpropanoic acid [cytosol] + H+ [cytosol] ⇌ 2 methylpropanoic acid [extracellular space] + H+ [extracellular space]. 2 methylpropanoic acid transport H symport, no gene assigned.
- (S)-3-Methyl-2-oxopentanoate + CoA + NAD+ → 2-Methylbutanoyl-CoA + CO2 + NADH in the cytosol. 2-oxoisovalerate dehydrogenase (acylating; 3-methyl-2-oxopentanoate) (EC 1.2.1.25), encoded by (LLMG_RS00400 and LLMG_RS00405) and LLMG_RS00395 and LLMG_RS00390. Rhea 30907, 30908; MetaNetX MNXR102174. Closed in the default model.
- 2-Methylbutanoyl-CoA + Phosphate → 2 methylbutanoyl p + CoA in the cytosol. 2 oxobutanoyl coa phosphotransacetylation, encoded by eutD [LLMG_RS03945].
- 2 methylbutanoyl p + ADP → 2 methyl butanoic acid + ATP in the cytosol. 2 methylbutanoyl p acyl kinase, encoded by LLMG_RS11480 or LLMG_RS11485.
- H2O + O-Phospho-L-homoserine → Phosphate + L-Threonine in the cytosol. Threonine synthase (EC 4.2.3.1), encoded by LLMG_RS11965. Rhea 10842, 10841; KEGG R01466; MetaNetX MNXR104846.
- L-Threonine → 2-Oxobutanoate + Ammonium in the cytosol. L-threonine deaminase (EC 4.3.1.19), encoded by LLMG_RS06480 or LLMG_RS06485 or LLMG_RS06470. Rhea 22108, 22111; KEGG R00996; MetaNetX MNXR104714.
- L-Threonine ⇌ Acetaldehyde + Glycine in the cytosol. Threonine aldolase (EC 4.1.2.5, 4.1.2.48), encoded by glyA [LLMG_RS02930]. Rhea 19625, 19626; KEGG R00751; MetaNetX MNXR104833.
- ATP + L-Threonine + TRNA(Thr) → AMP + H+ + Diphosphate + L-Threonyl-tRNA(Thr) in the cytosol. Threonyl tRNA synthetase, encoded by LLMG_RS10900.
- Indole + L-Serine → H2O + L-Tryptophan in the cytosol. Tryptophan synthase (indole) (EC 4.2.1.122, 4.2.1.20), encoded by LLMG_RS05280 and LLMG_RS05285. Rhea 26436, 26435; KEGG R00674; MetaNetX MNXR104946.
- ATP + TRNA(Tyr) + L-Tyrosine → AMP + H+ + Diphosphate + L-Tyrosyl-tRNA(Tyr) in the cytosol. Tyrosyl tRNA synthetase, encoded by LLMG_RS02055.

Genes: LLMG_RS11480, LLMG_RS11485, aspS, LLMG_RS10105, LLMG_RS01925, LLMG_RS01930, LLMG_RS12465, LLMG_RS05245, LLMG_RS05235, LLMG_RS05240, LLMG_RS09700, LLMG_RS04525, LLMG_RS06560, LLMG_RS05265, LLMG_RS05980, LLMG_RS08750, LLMG_RS00495, LLMG_RS10795, LLMG_RS11035, eutD, LLMG_RS05270, LLMG_RS08705, LLMG_RS08710, LLMG_RS06480, LLMG_RS06485, LLMG_RS06470, LLMG_RS09635, LLMG_RS05745, glyA, LLMG_RS06585, LLMG_RS00400, LLMG_RS00405, LLMG_RS00395, LLMG_RS00390, LLMG_RS11965, LLMG_RS10900, LLMG_RS05280, LLMG_RS05285, LLMG_RS00430, LLMG_RS02055, LLMG_RS00370